Reaction: NADH + H+ + O2 + Phenanthracene <-> NAD+ + H2O + Phenanthrene-9,10-oxide (SABIO-RK)